Organism: Homo sapiens
Source: HTRIdb
Content: experimentally verified transcription factor binding to human genes, grouped by technique and paper

Chromatin Immunoprecipitation, PMID 12543860 (1):
- FOLR2 (folate receptor beta)

Chromatin Immunoprecipitation, PMID 17804711 (1):
- HOXA5 (homeobox A5)

Chromatin Immunoprecipitation, PMID 19538480 (1):
PLAT

Electrophoretic Mobility Shift Assay, PMID 1996113 (1):
- ADH5 (alcohol dehydrogenase 5 (class III), chi polypeptide)

Transcription factor: RARB (retinoic acid receptor beta)
